Type: chemical
Organism: Homo sapiens

Targets:
- [this chemical] down-regulates the activity of HTR1A by chemical inhibition. PMID 9550290, PMID 9760039
- [this chemical] down-regulates the activity of HTR2B by chemical inhibition. PMID 9459568

Regulator: methiothepin
Identifier: CHEBI:64203